Fatty acid biosynthesis in Paracidovorax citrulli (strain AAC00-1) (Acidovorax citrulli)

Class: Lipid metabolism

Member: Acyl carrier protein, gene acpP (Aave_1186), UniProt A1TLE0
  Location: Cytoplasm
  Function: Carrier of the growing fatty acid chain in fatty acid biosynthesis.
  Evidence for the pathway: by sequence model
Member: Beta-ketoacyl-[acyl-carrier-protein] synthase III, gene fabH (Aave_1183), UniProt A1TLD7, EC 2.3.1.180
  malonyl-[ACP] + acetyl-CoA + H(+) = 3-oxobutanoyl-[ACP] + CO2 + CoA [RHEA:12080]
  Location: Cytoplasm
  Function: Catalyzes the condensation reaction of fatty acid synthesis by the addition to an acyl acceptor of two carbons from malonyl-ACP. Catalyzes the first condensation reaction which initiates fatty acid synthesis and may therefore play a role in governing the total rate of fatty acid production. Possesses both acetoacetyl-ACP synthase and acetyl transacylase activities. Its substrate specificity determines the biosynthesis of branched-chain and/or straight-chain of fatty acids.
  Evidence for the pathway: by sequence model
